Aromatic Acid Breakdown in Escherichia coli O157:H7 str. Sakai
Subsystem of iECs_1301, a genome-scale metabolic model of Escherichia coli O157:H7 str. Sakai. It holds 1 reaction and 4 genes.

1. Phenylacetic acid transport via outer membrane porin
   Phenylacetic acid [extracellular space] <-> Phenylacetic acid [periplasm]
   Genes: ECs0268 or ECs1012 or ompN or ECs3104